# 4CLL6 (4-coumarate--CoA ligase-like 6, Q84P24), Arabidopsis thaliana

Lipid metabolism enzyme curated in SwissLipids (SLP:000001790). Curated reactions: 3.

1. CoA + hexanoate + ATP => diphosphate + AMP + hexanoyl-CoA (RHEA:43741)
2. ATP + CoA + heptanoate => heptanoyl-CoA + diphosphate + AMP (RHEA:44089)
3. ATP + CoA + tetradecanoate => AMP + diphosphate + tetradecanoyl-CoA (RHEA:33620)